papla-GEM: Galactose metabolism
Organism: Papiliotrema laurentii
14 reactions and 9 genes.

1. alpha-glucosidase (r_0198), EC 3.2.1.10, 3.2.1.20
   H2O + maltose => 2 D-glucose  (cytoplasm)
   Genes: PAPLA_02719

2. hexokinase (D-glucose:ATP) (r_0534), EC 2.7.1.1, 2.7.1.2
   ATP + D-glucose => ADP + D-glucose 6-phosphate + H+  (cytoplasm)
   Genes: PAPLA_01860 or PAPLA_03777

3. phosphoglucomutase (r_0888), EC 5.4.2.2
   D-glucose 6-phosphate <=> D-glucose 1-phosphate  (cytoplasm)

4. UDPglucose--hexose-1-phosphate uridylyltransferase (r_1071), EC 2.7.7.12
   alpha-D-galactose 1-phosphate + UDP-D-glucose <=> D-glucose 1-phosphate + UDP-D-galactose  (cytoplasm)
   Genes: PAPLA_04098

5. UTP-glucose-1-phosphate uridylyltransferase (r_1084), EC 2.7.7.9
   D-glucose 1-phosphate + H+ + UTP <=> diphosphate + UDP-D-glucose  (cytoplasm)

6. UDPglucose 4-epimerase (r_1070), EC 5.1.3.2, 5.1.3.3
   UDP-D-glucose <=> UDP-D-galactose  (cytoplasm)
   Genes: PAPLA_04096 or PAPLA_05330

7. hexokinase (D-fructose:ATP) (r_0533), EC 2.7.1.1
   ATP + D-fructose => ADP + D-fructose 6-phosphate + H+  (cytoplasm)
   Genes: PAPLA_01860 or PAPLA_03777

8. phosphofructokinase (r_0886), EC 2.7.1.11
   ATP + D-fructose 6-phosphate => ADP + D-fructose 1,6-bisphosphate + H+  (cytoplasm)
   Genes: PAPLA_01164

9. hexokinase (D-mannose:ATP) (r_0535), EC 2.7.1.1
   ATP + D-mannose => ADP + D-mannose 6-phosphate + H+  (cytoplasm)
   Genes: PAPLA_01860 or PAPLA_03777

10. phosphofructokinase (s7p) (r_0887), EC 2.7.1.11
   ATP + sedoheptulose 7-phosphate => ADP + H+ + sedoheptulose 1,7-bisphosphate  (cytoplasm)
   Genes: PAPLA_01164

11. phosphopentomutase (r_0907), EC 5.4.2.2, 5.4.2.7
   alpha-D-ribose 1-phosphate(2-) <=> ribose-5-phosphate  (cytoplasm)

12. galactokinase (r_0458), EC 2.7.1.6
   ATP + D-galactose => ADP + alpha-D-galactose 1-phosphate + H+  (cytoplasm)
   Genes: PAPLA_04097

13. galactose-1-phosphate uridylyltransferase (r_0459), EC 2.7.7.12
   alpha-D-galactose 1-phosphate + H+ + UTP => diphosphate + UDP-D-galactose  (cytoplasm)
   Genes: PAPLA_04098

14. sucrose hydrolyzing enxyme (r_1024), EC 3.2.1.26
   H2O + sucrose => D-fructose + D-glucose  (extracellular)
   Genes: PAPLA_00169

Genes: PAPLA_02719, PAPLA_04098, PAPLA_01860, PAPLA_03777, PAPLA_01164, PAPLA_04096, PAPLA_05330, PAPLA_04097, PAPLA_00169